conserved hypothetical protein (PA2004)

Organism: Pseudomonas aeruginosa PAO1
Location: Cytoplasmic Membrane
General function: transmembrane transport